hsa-miR-933
Mus musculus, miRTarBase

Content: experimentally tested microRNA to target interactions; genes are those of the organism named

Weak evidence from HITS-CLIP聽, PMID 24038734 (1):
- Scn1a (sodium channel, voltage-gated, type I, alpha)
